Reaction: L-Tryptophan + Fe2+ + Heme + Tryptophan 2,3-dioxygenase <-> Enzyme-ferrous Fe(II) heme-Tryptophan complex (SABIO-RK)

Homo sapiens: tryptophan 2,3-dioxygenase (EC 1.13.11.11), TDO2 (P48775). Source: Hypertryptophanemia due to tryptophan 2,3-dioxygenase deficiency (PMID 28285122).
  Heme + L-Tryptophan + Tryptophan 2,3-dioxygenase + Fe2+ => Enzyme-ferrous Fe(II) heme-Tryptophan complex
  Heme + Tryptophan 2,3-dioxygenase + Fe2+ + L-Tryptophan => Enzyme-ferrous Fe(II) heme-Tryptophan complex